probable iron-containing alcohol dehydrogenase (PA1146)

Organism: Pseudomonas aeruginosa PAO1
Location: Cytoplasmic
General function: oxidation-reduction process
Specific function: metal ion binding, oxidoreductase activity